Enzyme: benzoyl-CoA 3-monooxygenase
EC 1.14.13.58
Class: Oxidoreductases > Acting on paired donors, with incorporation or reduction of molecular oxygen > With NADH or NADPH as one donor, and incorporation of one atom of oxygen into the other donor
Systematic name: benzoyl-CoA,NADPH:oxygen oxidoreductase (3-hydroxylating)
Also called: benzoyl-CoA 3-hydroxylase

Reaction:
* benzoyl-CoA + NADPH + H+ + O2 = 3-hydroxybenzoyl-CoA + NADP+ + H2O

Reactions in KEGG:
* Benzoyl-CoA + Oxygen + NADPH + H+ <=> 3-Hydroxybenzoyl-CoA + NADP+ + H2O (R02449)

Substrates:
* benzoyl-CoA; NADPH; H+; O2

Products:
* 3-hydroxybenzoyl-CoA; NADP+; H2O

Comment:
* The enzyme from the denitrifying bacterium Pseudomonas KB740 catalyses a flavin-requiring reaction (FAD or FMN). Benzoate is not a substrate.

History:
* EC 1.14.13.58 created 1999

References:
* Niemetz R et al. Benzoyl-coenzyme-A 3-monooxygenase, a flavin-dependent hydroxylase. Purification, some properties and its role in aerobic benzoate oxidation via gentisate in a denitrifying bacterium. Eur J Biochem 227:161-8 (1995) PMID:7851381
